An enzyme

Name of this enzyme: Deleted entry
EC 1.14.1.9
Class: Oxidoreductases > Acting on paired donors, with incorporation or reduction of molecular oxygen > With NADH or NADPH as one donor (deleted sub-subclass)

Comment:
- Deleted entry: cholesterol 20-hydroxylase

History:
- EC 1.14.1.9 created 1965, deleted 1972
